Reaction: Guanosine <-> Guanosine (SABIO-RK)

Homo sapiens:
  - Guanosine => Guanosine; rate law Michaelis-Menten; recombinant; pH 7.5, 20 °C; concentration(Guanosine) 0 to 0.001 M, Km(Guanosine) 4.3e-05 ± 6.6e-06 M